Pathway figure: Regulators of the photoperiodic flowering pathway: Flowering under inductive long days requires a peak of FT expression in the late afternoon
Paper: Photoperiodic flowering regulation in Arabidopsis thaliana. Greg S. Golembeski, et al. Adv Bot Res. ;72:1-28. PMC4326075, F3
Text mining of the figure suggests these Homo sapiens genes: GNA11, TNMD, COP1, SFTPA1, CRY2, LIF

Caption: Regulators of the photoperiodic flowering pathway: Flowering under inductive long days requires a peak of FT expression in the late afternoon. CO transcription, CO protein stability, and FT transcription are critical to the photoperiodic flowering response. Blue light promotes flowering through FKF1 dependent degradation of CDFs and stabilization of CO protein, direct activation of FT through CIB transcription factors, and stabilization of the COP1/SPA1 complex by CRY2, which normally destabilizes CO protein in the dark. Red light inhibits flowering through destabilization of CO protein by PHYB. Far-red light promotes flowering through increased stability of CO protein by PHYA. Low temperature destabilizes CO protein through HOS1. The promotion or inhibition of each respective component can affect the flowering output, and thus serves to integrate multiple environmental signals such as day length, light quality, and temperature.
